Reaction: tetracosanoyl-CoA (MNXM1104012) + diphosphate (MNXM11) + AMP (MNXM728294) = tetracosanoate (MNXM3297) + ATP (MNXM3) + CoA (MNXM727276)
Mass and charge balanced.
Compounds:
- tetracosanoyl-CoA (MNXM1104012; chebi:65052), C45H78N7O17P3S, charge -4, SMILES CCCCCCCCCCCCCCCCCCCCCCCC(=O)SCCNC(=O)CCNC(=O)[C@H](O)C(C)(C)COP(=O)([O-])OP(=O)([O-])OC[C@H]1O[C@@H](N2C=NC3=C2N=CN=C3N)[C@H](O)[C@@H]1OP(=O)([O-])[O-]
- diphosphate (MNXM11; chebi:33019), HO7P2, charge -3, SMILES [H]OP(=O)([O-])OP(=O)([O-])[O-]
- AMP (MNXM728294; chebi:456215), C10H12N5O7P, charge -2, SMILES NC1=NC=NC2=C1N=CN2[C@@H]1O[C@H](COP(=O)([O-])[O-])[C@@H](O)[C@H]1O
- tetracosanoate (MNXM3297; chebi:31014), C24H47O2, charge -1, SMILES CCCCCCCCCCCCCCCCCCCCCCCC(=O)[O-]
- ATP (MNXM3; chebi:30616), C10H12N5O13P3, charge -4, SMILES NC1=NC=NC2=C1N=CN2[C@@H]1O[C@H](COP(=O)([O-])OP(=O)([O-])OP(=O)([O-])[O-])[C@@H](O)[C@H]1O
- CoA (MNXM727276; chebi:57287), C21H32N7O16P3S, charge -4, SMILES CC(C)(COP(=O)([O-])OP(=O)([O-])OC[C@H]1O[C@@H](N2C=NC3=C2N=CN=C3N)[C@H](O)[C@@H]1OP(=O)([O-])[O-])[C@@H](O)C(=O)NCCC(=O)NCCS

The same reaction in each source database:
- BiGG: AMP C10H12N5O7P + Diphosphate + Lignocericyl coenzyme A = ATP C10H12N5O13P3 + Coenzyme A + Lignoceric acid
- BiGG: AMP C10H12N5O7P + Diphosphate + Tetracosanoyl CoA   n C240CoA  C45H78N7O17P3S = ATP C10H12N5O13P3 + Coenzyme A + Lignoceric acid
- BiGG: Tetracosanoyl CoA   n C240CoA  C45H78N7O17P3S + AMP C10H12N5O7P + Diphosphate = Coenzyme A + ATP C10H12N5O13P3 + Lignoceric acid
- Rhea: tetracosanoate + ATP + CoA = tetracosanoyl-CoA + AMP + diphosphate
- ModelSEED: ATP + CoA + tetracosanoate = PPi + AMP + H+ + Lignoceroyl-CoA
- VMH: ATP + Coenzyme A + lignocerate => AMP + Diphosphate + tetracosanoyl-CoA  (n-C24:0CoA)

Names: Fatty-acid--CoA ligase; Fatty-Acid- Coenzyme A Ligase; Long chain acyl-CoA synthetase (24:0); Long-Chain-Fatty-Acid Coenzyme A Ligase; fatty-acid--CoA ligase (n-C24:0), peroxisomal; FACOAL240p; fatty-acid--CoA ligase (n-C24:0)

Source identifiers: BiGG FACOAL240, BiGG FACOAL240_1, BiGG FACOAL_C240_x, BiGG HMR_2977, Rhea 33639, ModelSEED rxn09446, VMH FACOAL240, VMH HMR_2977
MetaNetX MNXR191031
